MNXR204760: reaction in the MetaNetX namespace

Reaction: NADH + acetyl-CoA + 5,8,11-tetradecatrienoylcoa + H(+) = 2,7,10,13-hexadecatetraenoylcoa + CoA + NAD(+) + H2O
Mass and charge balanced.
Compounds:
- NADH (MNXM10; chebi:57945), C21H27N7O14P2, charge -2, SMILES NC(=O)C1=CN([C@@H]2O[C@H](COP(=O)([O-])OP(=O)([O-])OC[C@H]3O[C@@H](N4C=NC5=C4N=CN=C5N)[C@H](O)[C@@H]3O)[C@@H](O)[C@H]2O)C=CC1
- acetyl-CoA (MNXM1104266; chebi:57288), C23H34N7O17P3S, charge -4, SMILES CC(=O)SCCNC(=O)CCNC(=O)[C@H](O)C(C)(C)COP(=O)([O-])OP(=O)([O-])OC[C@H]1O[C@@H](N2C=NC3=C2N=CN=C3N)[C@H](O)[C@@H]1OP(=O)([O-])[O-]
- 5,8,11-tetradecatrienoylcoa (MNXM1560295; vmhM:5tedtricoa), C35H52N7O17P3S, charge -4, SMILES CC/C=C/C/C=C/C/C=C/CCCC(=O)SCCN=C([O-])CCN=C([O-])[C@@H](O)C(C)(C)COP(=O)(O)OP(=O)(O)OC[C@@H]1O[C@H](N2C=NC3=C(N)N=CN=C32)[C@@H](O)[C@H]1OP(=O)([O-])[O-]
- H(+) (MNXM1; mnx:PROTON), H, charge 1, SMILES [H+]
- 2,7,10,13-hexadecatetraenoylcoa (MNXM1560259; vmhM:2hexdtetcoa), C37H54N7O17P3S, charge -4, SMILES CC/C=C/C/C=C/C/C=C/CCC/C=C/C(=O)SCCN=C([O-])CCN=C([O-])[C@@H](O)C(C)(C)COP(=O)(O)OP(=O)(O)OC[C@@H]1O[C@H](N2C=NC3=C(N)N=CN=C32)[C@@H](O)[C@H]1OP(=O)([O-])[O-]
- CoA (MNXM727276; chebi:57287), C21H32N7O16P3S, charge -4, SMILES CC(C)(COP(=O)([O-])OP(=O)([O-])OC[C@H]1O[C@@H](N2C=NC3=C2N=CN=C3N)[C@H](O)[C@@H]1OP(=O)([O-])[O-])[C@@H](O)C(=O)NCCC(=O)NCCS
- NAD(+) (MNXM8; chebi:57540), C21H26N7O14P2, charge -1, SMILES NC(=O)C1=CC=C[N+]([C@@H]2O[C@H](COP(=O)([O-])OP(=O)([O-])OC[C@H]3O[C@@H](N4C=NC5=C4N=CN=C5N)[C@H](O)[C@@H]3O)[C@@H](O)[C@H]2O)=C1
- H2O (WATER; mnx:WATER), H2O, charge 0, SMILES [H]O[H]

The same reaction in each source database:
- VMH FAOXC164C143m: Water + Nicotinamide adenine dinucleotide + Coenzyme A + 2,7,10,13-hexadecatetraenoylcoa => h + Nicotinamide adenine dinucleotide - reduced + Acetyl-CoA + 5,8,11-tetradecatrienoylcoa
- VMH FAOXC164C143x: Nicotinamide adenine dinucleotide + Coenzyme A + Water + 2,7,10,13-hexadecatetraenoylcoa => h + Nicotinamide adenine dinucleotide - reduced + Acetyl-CoA + 5,8,11-tetradecatrienoylcoa
